Source: MetaCyc pathway diagram

Processes:
1. cellulose + UDP-α-D-glucose => cellulose + UDP
   catalysed by: cellulose synthase (BcsA, BcsB) (needs or is activated by Mg2+, c-di-GMP); cellulose synthase

The pathway described above is: cellulose biosynthesis

Identifier: PWY-1001
